DHH
Organism: Homo sapiens
Protein name: Desert hedgehog protein

Receptors in cell-cell communication lists:
- HHIP (Hedgehog-interacting protein): listed by Baccin 2019 (via LIANA), CellPhoneDB v5, CellTalkDB, Cellinker (via LIANA), ConnectomeDB2025, EMBRACE (via LIANA), LIANA consensus, LRdb, NicheNet v1, NicheNet v2, OmniPath ligrecextra, Ramilowski 2015, connectomeDB2020, iTALK; Signaling by Desert hedgehog; ligand-ligand; inhibitory; secreted ligand; inferred from the human pair; literature supported; stimulation; PMID 10050855, 19561611, 11435703, 19561609
- PTCH1 (Protein patched homolog 1): listed by Baccin 2019 (via LIANA), CellTalkDB, Cellinker (via LIANA), ConnectomeDB2025, EMBRACE (via LIANA), Kirouac 2010 (via LIANA), LRdb, NicheNet v1, NicheNet v2, OmniPath ligrecextra, Ramilowski 2015, connectomeDB2020, iTALK; secreted ligand; inferred from the human pair; literature supported; predicted; stimulation; PMID 9811851, 10050855, 19399989, 20083481, 23331499, 8906787
- PTCH2 (Protein patched homolog 2): listed by Baccin 2019 (via LIANA), CellTalkDB, Cellinker (via LIANA), ConnectomeDB2025, EMBRACE (via LIANA), HPMR (via LIANA), LRdb, NicheNet v1, NicheNet v2, OmniPath ligrecextra, Ramilowski 2015, connectomeDB2020, iTALK; secreted ligand; inferred from the human pair; literature supported; stimulation; PMID 9811851, 11331587, 23331499
- BOC (Brother of CDO): listed by Baccin 2019 (via LIANA), CellTalkDB, Cellinker (via LIANA), ConnectomeDB2025, EMBRACE (via LIANA), LIANA consensus, LRdb, NicheNet v2, OmniPath ligrecextra, Ramilowski 2015, connectomeDB2020, iTALK; secreted ligand; literature supported; PMID 20519495
- CDON (Cell adhesion molecule-related/down-regulated by oncogenes): listed by Baccin 2019 (via LIANA), CellTalkDB, Cellinker (via LIANA), ConnectomeDB2025, EMBRACE (via LIANA), LIANA consensus, LRdb, NicheNet v2, OmniPath ligrecextra, Ramilowski 2015, connectomeDB2020, iTALK; secreted ligand; literature supported; PMID 20519495, 18698484
- PTCH1+SMO: listed by CellChatDB (via LIANA), CellChatDB v2, LIANA consensus; HH signalling; secreted signaling; KEGG: hsa04340; PMID 25701396
- PTCH2+SMO: listed by CellChatDB (via LIANA), CellChatDB v2, LIANA consensus; HH signalling; secreted signaling; KEGG: hsa04340; PMID 25701396
- SMO (Protein smoothened): listed by Kirouac 2010 (via LIANA), NicheNet v1, OmniPath ligrecextra; predicted
- BOC+PTCH1: listed by OmniPath ligrecextra
- CDON+PTCH1: listed by OmniPath ligrecextra
- GAS1 (Growth arrest-specific protein 1): listed by ConnectomeDB2025; PMID 33028094
- GAS1+PTCH1: listed by OmniPath ligrecextra
- PTCH1+BOC: listed by CellPhoneDB v5; Signaling by Desert hedgehog; ligand-receptor
- PTCH1+CDON: listed by CellPhoneDB v5; Signaling by Desert hedgehog; ligand-receptor
- PTCH1+GAS1: listed by CellPhoneDB v5; Signaling by Desert hedgehog; ligand-receptor